Reaction: 2 NADH + 2 H+ + 3 O2 + 4,4-Dimethyl-5alpha-cholest-7-en-3beta-ol <-> 2 NAD+ + 4 H2O + CO2 + 4alpha-Methyl-5alpha-cholest-7-en-3-one (SABIO-RK)
MetaNetX Reaction: MNXR131088

Rattus norvegicus: sterol-4alpha-carboxylate 3-dehydrogenase (decarboxylating) (EC 1.14.13.72 1.1.1.170), Msmo1 (O35532). Source: Mixed function oxidases in sterol metabolism. Source of reducing equivalents (PMID 7430141).
  O2 + NADH + H+ + 4,4-Dimethyl-5alpha-cholest-7-en-3beta-ol => H2O + CO2 + NAD+ + 4alpha-Methyl-5alpha-cholest-7-en-3-one; tissue liver; rate law Michaelis-Menten; pH 7.4, 37 °C; concentration(NADH) 3e-07 to 7.5e-06 M, Vmax 1.267e-09 ± 3.5e-11 mol s^-1 g^-1, concentration(4,4-Dimethyl-5alpha-cholest-7-en-3beta-ol) 5e-05 M, Km(NADH) 1.7e-06 M, concentration(unknown compound) 1 mg/ml